the visual cycle I (vertebrates) (MetaCyc pathway; reactions matched in BKMS-react)

- retinal dehydrogenase (EC 1.2.1.36) [Homo sapiens ALDH1A1, ALDH1A2, ALDH1A3, ALDH1B1, ALDH2; Mus musculus Aldh1a1, Aldh1a2, Aldh1a3, Aldh1b1, Aldh2];  (EC 1.1.1); all-trans-retinol dehydrogenase (NAD+) (EC 1.1.1.105) [Homo sapiens ADH1B, ADH4, ADH7, HSD17B13, DHRS9, DHRS7C, HSD17B6, RDH16, SDR16C5; Mus musculus Adh4, Adh7, Hsd17b13, Dhrs9, Dhrs7c, Hsd17b6, Rdh16, Rdh7, Sdr16c5]; carbonyl reductase (NADPH) (EC 1.1.1.184) [Homo sapiens CBR1, CBR3, DHRS4; Mus musculus Cbr1, Cbr2, Cbr3, Dhrs4]; prostaglandin-F synthase (EC 1.1.1.188) [Homo sapiens AKR1C3]; alcohol dehydrogenase (NADP+) (EC 1.1.1.2) [Homo sapiens AKR1A1, AKR7A3; Mus musculus Akr1a1; Saccharomyces cerevisiae S288C ADH6, ADH7, YPR1; Escherichia coli K-12 ahr, dkgA, dkgB, gpr, yahK, yeaE, yqhD]; aldose reductase (EC 1.1.1.21) [Homo sapiens AKR1B1; Mus musculus Akr1b7, Akr1b8, Akr1b1; Saccharomyces cerevisiae S288C GRE3]; NADP-retinol dehydrogenase (EC 1.1.1.300) [Homo sapiens AKR1B10, AKR1B15, AKR1B1, DHRS3, RDH10, RDH11, RDH12, RDH13, RDH14, RDH8; Mus musculus Akr1b1, Dhrs3, Dhrs4, Rdh10, Rdh11, Rdh12, Rdh13, Rdh14]; 11-cis-retinol dehydrogenase (EC 1.1.1.315) [Homo sapiens RDH16, RDH5; Mus musculus Rdh16, Rdh5]; alcohol dehydrogenase [NAD(P)+] (EC 1.1.1.71) [Homo sapiens CBR1; Mus musculus Cbr1]: retinol + NADP+ = retinal + NADPH + H+
   note: natural substrates
   ids: KEGG R08379; MetaCyc RXN-10841; SABIO-RK 9941; BRENDA BR48950
- retinoid isomerohydrolase (EC 3.1.1.64) [Homo sapiens RPE65; Mus musculus Rpe65]: 11-cis-retinol + a fatty acid = all-trans-retinyl ester + H2O
   note: all-trans-retinyl ester isomerohydrolase; natural substrates
   ids: KEGG R08388; MetaCyc RXN-12550; BRENDA BS415526
- no enzyme assigned: retinal-binding protein + 11-cis-retinol = 11-cis-retinol-[retinal-binding protein]
   note: natural substrates, protein
   ids: MetaCyc RXN-12555
- phosphatidylcholine-retinol O-acyltransferase (EC 2.3.1.135) [Homo sapiens LRAT; Mus musculus Lrat]: all-trans retinol-[cellular-retinol-binding-protein] + phosphatidylcholine = cellular-retinol-binding protein + all-trans-retinyl ester + 1-lysophosphatidylcholine
   note: natural substrates, generic, protein
   ids: MetaCyc 2.3.1.135-RXN
- no enzyme assigned: all-trans-retinol + cellular-retinol-binding protein = all-trans retinol-[cellular-retinol-binding-protein]
   note: When retinol is delivered to the retinal pigment epithelium (RPE), it binds to a cellular retinol-binding protein (CRBP), and then trans-esterified by |FRAME: 2.3.1.135-RXN "EC 2.3.1.135, phosphatidylcholine—retinol O-acyltransferase"|.; natural substrates, protein
   ids: MetaCyc RXN-12548
- no enzyme assigned: all-trans-retinol + plasma retinol-binding protein = all-trans-retinol-(plasma-retinol-binding-protein)
   note: Following de-esterification by the liver, retinol is complexed with a 21-kDa retinol-binding protein (RBP) and secreted into the circulation as a complex with transthyretin whereby it is distributed to other tissues. Both proteins are thought to transport and protect retinol from oxidation and/or isomerization during the distribution process.  In the eye, and more specifically in the retinal pigment epithelium (RPE), this retinol complex interacts with the basal membrane of RPE cells probably via an RBP receptor, where retinol is delivered into the cytoplasm to initiate a unique and highly specialized process for the RPE, the visual cycle |CITS: [9920938]|.; natural substrates, protein
   ids: MetaCyc RXN-12549
- no enzyme assigned: rhodopsin + hnu = metarhodopsin II
   note: Upon absorption of a photon, rhodopsin goes through several conformational changes. These stages are named bathorhodopsin, lumirhodopsin, metarhodopsin I and metarhodopsin II. The bound 11-cis cofactor is modified to an all-trans isomer.; natural substrates, generic
   ids: MetaCyc RXN-12552
- 11-cis-retinol dehydrogenase (EC 1.1.1.315) [Homo sapiens RDH16, RDH5; Mus musculus Rdh16, Rdh5]: 11-cis-retinol-[retinal-binding protein] + NAD+ = 11-cis-retinal-[retinal-binding protein] + NADH + H+
   note: natural substrates, protein
   ids: MetaCyc RXN-12551
- no enzyme assigned: metarhodopsin II + H2O + H+ = apo-rhodopsin + all-trans-retinal
   note: natural substrates
   ids: MetaCyc RXN-12553
- no enzyme assigned: 11-cis-retinal-[retinal-binding protein] = 11-cis-retinal + retinal-binding protein
   note: natural substrates, protein
   ids: MetaCyc RXN-12556
- no enzyme assigned: 11-cis-retinal-[interphotoreceptor retinoid-binding protein] + apo-rhodopsin = rhodopsin + interphotoreceptor retinoid-binding protein + H2O + H+
   note: natural substrates, protein
   ids: MetaCyc RXN-12546
- no enzyme assigned: 11-cis-retinal + interphotoreceptor retinoid-binding protein = 11-cis-retinal-[interphotoreceptor retinoid-binding protein]
   note: natural substrates, protein
   ids: MetaCyc RXN-12578
Gene names in square brackets are Swiss-Prot proteins with that EC number.